Regulon: NtrC regulon
Species: Burkholderia glumae BGR1
Database: RegPrecise 3
Biological process: Nitrogen assimilation
Effector: Phosphorylated NtrB, signal histidine kinase
Regulator family: Fis
Regulator locus tag: bglu_1g24980
Regulog: NtrC - Burkholderia
Regulator type: Transcription factor
Regulation mode: activator (repressor)
Size: 7 genes in 2 operons
Method: comparative genomics reconstruction; positions are relative to the first gene's start codon

Regulated operons:
Operon glnA-ntrB-ntrC
  Sites: ATCACCAAAATGGTGCG at -315 (score 4.6); CGCATTGATTTGGTGCG at -275 (score 4.8)
  glnA (bglu_1g25000): Glutamine synthetase type I (EC 6.3.1.2)
  ntrB (bglu_1g24990): Nitrogen regulation protein NR(II) (EC 2.7.3.-)
  ntrC (bglu_1g24980): Nitrogen regulation protein NR(I), Fis family
Operon narK-nasD-nasE-nasBA
  Site: CGCACGCGCTTAGTGCT at -296 (score 4.1)
  narK (bglu_2g10010): Nitrate/nitrite antiporter
  nasD (bglu_2g10020): Nitrite reductase, large subunit (EC 1.7.1.4)
  nasE (bglu_2g10030): Nitrite reductase, small subunit (EC 1.7.1.4)
  nasBA (bglu_2g10040): Assimilatory nitrate reductase, large and small subunits protein fusion (EC:1.7.99.4)
